Dgcr8 (MGI:MGI:2151114)
Organism: Mus musculus
Type: Gene Ontology causal activity model

Annotated activities:
- Dgcr8 acts causally upstream of or within regulation of stem cell proliferation [mutant phenotype: PMID 21609717]
- Dgcr8 acts causally upstream of or within primary miRNA processing [sequence orthology: GO_REF:0000008]
Other statements:
- Dgcr8 (located in nucleus) [sequence orthology: GO_REF:0000008]
- Dgcr8 (located in postsynaptic density) [direct assay: PMID 22897173]